One subsystem of Curated model of A. baumannii ATCC 19606 (BioModels MODEL2406250008), a genome-scale metabolic model of Acinetobacter baumannii ATCC 19606 = CIP 70.34 = JCM 6841: 1 reaction and 2 genes.

- External L-Ornithine [extracellular] + ATP [cytoplasm] → L-Ornithine [cytoplasm] + ADP [cytoplasm] + Orthophosphate [cytoplasm]. L-Ornithine ABC transporter, encoded by PROKKA_03277 and PROKKA_03274.

Genes: PROKKA_03277, PROKKA_03274

Subsystem: ORN transport